A biosynthetic gene cluster
Organism: Sinorhizobium meliloti (NCBI taxon 382)
Biosynthetic class: saccharide
Locus: AJ225561.1
Annotation: completeness unknown, quality questionable.

Genes, in cluster order
- exoB (CAA12528.1): UDP-glucose 4-epimerase
- exsA (CAA12529.1): ExsA protein. predicted role: transport
- exsB (CAA12530.1): ExsB protein. predicted role: biosynthetic, additional; domains Asn_synthase
- exsC (CAA12531.1): ExsC protein
- exsD (CAA12532.1): ExsD protein. predicted role: biosynthetic, additional; domains Fer4_12
- exsE (CAA12533.1): ExsE protein. predicted role: transport
- exsI (CAA12534.1): ExsI protein
- exsF (CAA12535.1): ExsF protein
- exsG (CAA12536.1): ExsG protein

References: PMID 8544814, PMID 11902715

This cluster makes succinoglycan (MIBiG BGC0000802).

Compounds
- succinoglycan: bioactivity: emulsifier